A biochemical reaction

[Equation]
CDP-2,3-bis-(O-geranylgeranyl)-sn-glycerol + L-Serine <=> CMP + 2,3-Bis-(O-geranylgeranyl)-sn-glycero-1-phospho-L-serine

[Compounds]
* CMP (C00055, C9H14N3O8P)
* L-Serine (C00065, C3H7NO3)
* CDP-2,3-bis-(O-geranylgeranyl)-sn-glycerol (C18059, C52H85N3O13P2)
* 2,3-Bis-(O-geranylgeranyl)-sn-glycero-1-phospho-L-serine (C20466, C46H78NO8P)

[Substrate-product pairs]
* CMP / CDP-2,3-bis-(O-geranylgeranyl)-sn-glycerol (RC00002)
* L-Serine / 2,3-Bis-(O-geranylgeranyl)-sn-glycero-1-phospho-L-serine (RC00017)

[Pathways]
* Glycerophospholipid metabolism (map00564)
* Biosynthesis of secondary metabolites (map01110)

This reaction is CDP-2,3-bis-(O-geranylgeranyl)-sn-glycerol:L-serine 2,3-bis-(O-geranylgeranyl)-sn-glycerol phosphotransferase.
KEGG reaction R10255

[Enzymes]
* archaetidylserine synthase (EC 2.7.8.38)

[Orthologs]
* archaetidylserine synthase (pssA, K19665)

[Cross-references]
* RHEA: 35442
